# ABCC8-RAPGEF4 complex

Organism: Homo sapiens
Source: CORUM
Cell line: COS-1 cells
Purification: affinity chromatography technology; gst pull down
Reference: PMID 14660679

cAMP-GEFII (RAPGEF4) specifically binds to NBF-1 of SUR1 (ABCC8). Sulfonylurea receptor 1, a subunit of ATP-sensitive K+ channels, interacts specifically with cAMP-GEFII through nucleotide-binding fold 1, and the interaction is decreased by a high concentration of cAMP. Localization of cAMP-GEFII overlaps with that of Rim2 in plasma membrane of insulin-secreting MIN6 cells.

Subunits (2):
- ABCC8 (ATP binding cassette subfamily C member 8): ATP-binding cassette sub-family C member 8
- RAPGEF4 (Rap guanine nucleotide exchange factor 4): Rap guanine nucleotide exchange factor 4

Functions: regulation of insulin secretion
